Alterations, Cellular proliferation / hyperplasia
Key event 854, AOP-Wiki

Level of organisation: Tissue
Organ: liver
Component: process cell proliferation (GO:0008283), object Liver cell (FMA:63179), action abnormal
Component: process hyperplasia (D006965), object hepatic oval stem cell (CL:0002196), action increased
Component: process hyperplasia (D006965), object intrahepatic bile duct epithelial cell (CL:0002538), action increased
Upstream events: Activation, Long term AHR receptor driven direct and indirect gene expression changes; N/A, Hepatotoxicity, Hepatopathy, including a constellation of observable effects; Increase, Androgen receptor protein expression/abundance; Decreased, Apoptosis (Epithelial Cells)
Downstream events: Formation, Hepatocellular and Bile duct tumors; prostatic intraepithelial neoplasia
Taxa (evidence): rodentia

Part of:
- Sustained AhR Activation leading to Rodent Liver Tumours (AOP 41, as key event)
- Androgen receptor activation leading to prostate cancer (AOP 495, as key event)

How it works:
Over the time period of high levels of sustained AHR activation, DLCs produce a complex pattern of cell proliferative responses. Teeguarden et al. (1999) observed that rats initiated with diethylnitrosamine (DEN) and then dosed with either 0.1 or 1 ng/ kg-d TCDD for one month exhibited a reduced labeling index relative to controls, and reduced BrdU-labeling was also observed following the 0.1 ng/kg-d TCDD dose after three months. Maronpot et al. (1993) observed a reduction in BrdU labeling index in hepatocytes at a low dose of 3.5 ng/kg-d TCDD in DEN-initiated rats after 30 weeks of TCDD administration but, at a dose of 125 ng/kg/d the labeling index was increased.
Both parenchymal calls and liver stem cells are likely involved in the organ-level response to sustained AHR activation. Early acti- vation of the AHR in zone 3 of the liver acinus causes decreased hepatocyte replication and may act as an indirect proliferative stimulus for stem cells and hepatoblasts (Andersen et al., 1997; Conolly and Andersen, 1997; Tritscher et al., 1992). Oval cells in the periportal region likely function as a source of replacement of hepatocytes after inhibition of normal hepatocyte replication- replacement (Paku et al., 2001; Sahin et al., 2008; Tanaka et al., 2011; Wang et al., 2003). While hepatocyte replication is considered the normal means for replacement of liver parenchyma, inhibition of hepatocyte replication in centrilobular regions induced by TCDD may induce normally quiescent liver stem cells to proliferate.
Following longer period of sustained AHR activation, organ- level increases in cell proliferation ensue, demonstrated by an in- crease in BrdU labeling and likely reflecting the regenerative response to organ-wide toxicity (Hailey et al., 2005).
Non-parenchymal cells, including stem cells, hepatoblasts, biliary cells, stellate cells, endothelial cells, and Kuppfer cells, play a role in this AOP. In rodents, TCDD elicits a fibrogenic and bile duct proliferative response that requires pathological alteration of stellate cell function and increased differentiation and growth of hepatoblasts and bile duct cells before 33 weeks of exposure. Retinoid depletion induces stellate cell proliferation, production of extracellular matrix components, and the transition to fibroblast; stellate cells maintain vitamin A homeostasis and respond to liver injury with formation of proliferative cytokines such as TGF-a and EGF (Friedman, 2008; Pintilie et al., 2010; Senoo et al., 2010). TCDD induces loss of retinoid content (presumably from stellate cells) and may disrupt the extensive communication between various liver cell types (Fletcher et al., 2001; Hoegberg et al., 2005; Pierre et al., 2014; Schmidt et al., 2003). Thus, TCDD-induced retinol loss from hepatic stellate cells may contribute to cell proliferation, biliary fibrosis, and cholangiolarcarcinoma (Fattore et al., 2000; Friedman, 2008; Hakansson and Hanberg, 1989; Schmidt et al., 2003).
AHR activation also induces changes in stem/oval cells. All of the rats receiving 100 ng/kg/day TCDD, the highest dose group animals in the 2-year cancer bioassay, developed oval cell hyperplasia with clear statistical increases in this endpoint at 22 ng/kg/day or greater (Hailey et al., 2005).
Evidence points to the involvement of TNF-alpha regulation in the proliferative response of hepatic stem cells; this is likely mediated through modulation of the levels of TNF-alpha, altered beta-catenin signaling, and inhibition of cell-to-cell contact (Knight et al., 2000; Umannova et al., 2007; Vondracek et al., 2009; Dietrich et al., 2002; Prochazkova et al.,2011; Weiss et al., 2008). TNF-alpha is an inflammatory cytokine with an important role in liver tumor promotion. More research on how sustained AHR activation dysregulates normal TNF-alpha activity could be very impactful on evolving the AOP.

How it is measured or detected:
Bile duct hyperplasia and oval cell hyperplasia are measured histopathological observations using frequency of occurrence and a severity index.

Taxonomic applicability:
The proliferative response of the liver appears to occur in rodents but not humans.

References:
Andersen, M.E., Birnbaum, L.S., Barton, H.A., Eklund, C.R., 1997. Regional hepatic CYP1A1 and CYP1A2 induction with 2,3,7,8-tetrachlorodibenzo-p-dioxin eval- uated with a multicompartment geometric model of hepatic zonation. Toxicol. Appl. Pharmacol. 144, 145-155.
Conolly, R.B., Andersen, M.E., 1997. Hepatic foci in rats after diethylnitrosamine initiation and 2,3,7,8-tetrachlorodibenzo-p-dioxin promotion: evaluation of a quantitative two-cell model and of CYP 1A1/1A2 as a dosimeter. Toxicol. Appl. Pharmacol. 146, 281-293.
Dietrich, C., Faust, D., Budt, S., Moskwa, M., Kunz, A., Bock, K.W., Oesch, F., 2002. 2,3,7,8-tetrachlorodibenzo-p-dioxin-dependent release from contact inhibition in WB-F344 cells: involvement of cyclin A. Toxicol. Appl. Pharmacol. 183, 117-126.
Fletcher, N., Hanberg, A., Håkansson, H., 2001. Hepatic vitamin a depletion is a sensitive marker of 2,3,7,8-tetrachlorodibenzo-p-dioxin (TCDD) exposure in four rodent species. Toxicol. Sci. 62, 166-175.
Hailey, J.R., Walker, N.J., Sells, D.M., Brix, A.E., Jokinen, M.P., Nyska, A., 2005. Clas- sification of proliferative hepatocellular lesions in harlan sprague-dawley rats chronically exposed to dioxin-like compounds. Toxicol. Pathol. 33, 165-174.
Hoegberg, P., Schmidt, C.K., Fletcher, N., Nilsson, C.B., Trossvik, C., Gerlienke Schuur, A., Brouwer, A., Nau, H., Ghyselinck, N.B., Chambon, P., Håkansson, H., 2005. Retinoid status and responsiveness to 2,3,7,8-tetrachlorodibenzo-p- dioxin (TCDD) in mice lacking retinoid binding protein or retinoid receptor forms. Chem. Biol. Interact. 156, 25-39.
Knight, B., Yeoh, G.C., Husk, K.L., Ly, T., Abraham, L.J., Yu, C., Rhim, J.A., Fausto, N., 2000. Impaired preneoplastic changes and liver tumor formation in tumor necrosis factor receptor type 1 knockout mice. J. Exp. Med. 192, 1809-1818.
Maronpot, R.R., Foley, J.F., Takahashi, K., Goldsworthy, T., Clark, G., Tritscher, A.,Portier, C., Lucier, G., 1993. Dose response for TCDD promotion of hep- atocarcinogenesis in rats initiated with DEN: histologic, biochemical, and cell proliferation endpoints 8. Environ. Heal. Perspect. 101, 634-642.
Paku, S., Schnur, J., Nagy, P., Thorgeirsson, S.S., 2001. Origin and structural evolution of the early proliferating oval cells in rat liver. Am. J. Pathol. 158, 1313-1323.
Pierre, S., Chevallier, A., Teixeira-Clerc, F., Ambolet-Camoit, A., Bui, L.-C., Bats, A.-S., Fournet, J.-C., Fernandez-Salguero, P., Aggerbeck, M., Lotersztajn, S., Barouki, R., Coumoul, X., 2014. Aryl hydrocarbon receptor-dependent induction of liver fibrosis by dioxin. Toxicol. Sci. 137, 114-124.
Pintilie, D.G., Shupe, T.D., Oh, S.-H., Salganik, S.V., Darwiche, H., Petersen, B.E., 2010. Hepatic stellate cells' involvement in progenitor-mediated liver regeneration. Lab. Invest. 90, 1199-1208.
Prochazkova, J., Kabatkova, M., Bryja, V., Umannova, L., Bernatík, O., Kozubík, A., Machala, M., Vondracek, J., 2011. The interplay of the aryl hydrocarbon receptor and b-catenin alters both AhR-dependent transcription and Wnt/b-catenin signaling in liver progenitors. Toxicol. Sci. 122, 349-360.
Sahin, M.B., Schwartz, R.E., Buckley, S.M., Heremans, Y., Chase, L., Hu, W.-S., Verfaillie, C.M., 2008. Isolation and characterization of a novel population of progenitor cells from unmanipulated rat liver. Liver Transpl. 14, 333-345.
Schmidt, C.K., Hoegberg, P., Fletcher, N., Nilsson, C.B., Trossvik, C., Hakansson, H., Nau, H., 2003. 2,3,7,8-tetrachlorodibenzo-p-dioxin (TCDD) alters the endoge- nous metabolism of all-trans-retinoic acid in the rat. Arch. Toxicol. 77, 371-383.
Senoo, H., Yoshikawa, K., Morii, M., Miura, M., Imai, K., Mezaki, Y., 2010. Hepatic stellate cell (vitamin A-storing cell) and its relativeepast, present and future. Cell. Biol. Int. 34, 1247-1272.
Tanaka, M., Itoh, T., Tanimizu, N., Miyajima, A., 2011. Liver stem/progenitor cells: their characteristics and regulatory mechanisms. J. Biochem. 149, 231-239.
Teeguarden, J.G., Dragan, Y.P., Singh, J., Vaughan, J., Xu, Y.H., Goldsworthy, T., Pitot, H.C., 1999. Quantitative analysis of dose- and time-dependent promotion of four phenotypes of altered hepatic foci by 2,3,7,8-tetrachlorodibenzo-p- dioxin in female Sprague-Dawley rats. Toxicol. Sci. 51, 211-223.
Tritscher, A.M., Goldstein, J.A., Portier, C.J., McCoy, Z., Clark, G.C., Lucier, G.W., 1992. Dose-response relationships for chronic exposure to 2,3,7,8- tetrachlorodibenzo-p-dioxin in a rat tumor promotion model: quantification and immunolocalization of CYP1A1 and CYP1A2 in the liver. Cancer. Res. 52, 3436-3442.
Umannova, L., Zatloukalova, J., Machala, M., Krcmar, P., Majkova, Z., Hennig, B., Kozubík, A., Vondracek, J., 2007. Tumor necrosis factor-alpha modulates effects of aryl hydrocarbon receptor ligands on cell proliferation and expression of cytochrome P450 enzymes in rat liver “stem-like” cells. Toxicol. Sci. 99, 79-89.
Vondracek, J., Krcmar, P., Prochazkova, J., Trilecova, L., Gavelova, M., Skalova, L., Szotakova, B., Buncek, M., Radilova, H., Kozubik, A., Machala, M., 2009. The role of aryl hydrocarbon receptor in regulation of enzymes involved in metabolic activation of polycyclic aromatic hydrocarbons in a model of rat liver progenitor cells. Chem. Biol. Interact. 180, 226-237.
Wang, X., Foster, M., Al-Dhalimy, M., Lagasse, E., Finegold, M., Grompe, M., 2003. The origin and liver repopulating capacity of murine oval cells. Proc. Natl. Acad. Sci. U. S. A. 100 (Suppl. 1), 11881-11888.
Weiss, C., Faust, D., Schreck, I., Ruff, A., Farwerck, T., Melenberg, A., Schneider, S., Oesch-Bartlomowicz, B., Zatloukalova, J., Vondracek, J., Oesch, F., Dietrich, C., 2008. TCDD deregulates contact inhibition in rat liver oval cells via Ah receptor, JunD and cyclin A. Oncogene 27, 2198-2207.